Organism: Escherichia coli K-12 MG1655
Source: ECMDB

Proteins:
Bifunctional protein aas (aas, b2836, P31119); Lipoate-protein ligase A (lplA, b4386, P32099); Lipoyl synthase (lipA, b0628, P60716); Octanoyltransferase (lipB, b0630, P60720)

Metabolites:
5'-Deoxyadenosine; Adenosine monophosphate; Adenosine triphosphate; Caprylic acid; Hydrogen ion; L-Methionine; Lipoic acid; Lipoyl-AMP; Magnesium; Pyrophosphate; S-Adenosylmethionine; lipoate

Reactions of these enzymes among the pathway's metabolites:
1. lipoate + Adenosine triphosphate => Lipoyl-AMP + Pyrophosphate; enzyme: Lipoate-protein ligase A (lplA)
2. Lipoic Acid + Adenosine triphosphate => Lipoyl-AMP + Pyrophosphate; enzyme: Lipoate-protein ligase A (lplA)

Pathway: Lipoic acid metabolism (PW000770, ec00785)